RHEA:74415: 1-(9Z-octadecenoyl)-sn-glycero-3-phosphoethanolamine(out) + H(+)(out) = 1-(9Z-octadecenoyl)-sn-glycero-3-phosphoethanolamine(in) + H(+)(in)

Left side:
- 1-(9Z-octadecenoyl)-sn-glycero-3-phosphoethanolamine [1-oleoyl-sn-glycero-3-phosphoethanolamine zwitterion] (outside): CHEBI:74971; formula C23H46NO7P, charge 0; SMILES CCCCCCCC/C=C\CCCCCCCC(=O)OC[C@@H](O)COP(=O)([O-])OCC[NH3+]
- H(+) [hydron] (outside): CHEBI:15378; formula H, charge 1; SMILES [H+]
Right side:
- 1-(9Z-octadecenoyl)-sn-glycero-3-phosphoethanolamine [1-oleoyl-sn-glycero-3-phosphoethanolamine zwitterion] (inside): CHEBI:74971; formula C23H46NO7P, charge 0; SMILES CCCCCCCC/C=C\CCCCCCCC(=O)OC[C@@H](O)COP(=O)([O-])OCC[NH3+]
- H(+) [hydron] (inside): CHEBI:15378; formula H, charge 1; SMILES [H+]
Reaction SMILES (left to right): CCCCCCCC/C=C\CCCCCCCC(=O)OC[C@@H](O)COP(=O)([O-])OCC[NH3+].[H+]>>CCCCCCCC/C=C\CCCCCCCC(=O)OC[C@@H](O)COP(=O)([O-])OCC[NH3+].[H+]
Status: approved, transport across a membrane, chemically balanced.
Specific form of: a 1-acyl-sn-glycero-3-phosphoethanolamine(out) + H(+)(out) = a 1-acyl-sn-glycero-3-phosphoethanolamine(in) + H(+)(in) (RHEA:74439)

Enzymes curated in Swiss-Prot (4 proteins, 4 organisms):
- Homo sapiens (Human): SPNS1, Protein spinster homolog 1 (Q9H2V7; experimental; PMID:36161949)
- Mus musculus (Mouse): Spns1, Protein spinster homolog 1 (Q8R0G7; experimental; PMID:36161949)
- Bos taurus (Bovine): SPNS1, Protein spinster homolog 1 (Q08DX7; by similarity)
- Rattus norvegicus (Rat): Spns1, Protein spinster homolog 1 (Q2YDU8; by similarity)

Literature: PMID:36161949
